Type: microRNA
Organism: Homo sapiens

Curated causal relations that act on it:
- ERBB2 (Receptor tyrosine-protein kinase erbB-2) represses the expression of [this microRNA] by deacetylation (indirect).
  Evidence (PMID 21925125; Homo sapiens, SGC-7901 cell): HER2 stabilizes CD44 and activates MTA1/HDAC2 signaling, epigenetically silencing miR-139, leading to CXCR4 upregulation, promoting cancer cell invasion and metastasis

Regulated entity: hsa-miR-139-5p
Identifier: URS000025D232_9606